Pathway figure: A schematic diagram of the DM effect on cell adhesion-mediated activation of signaling and osteogenesis
Paper: Osteostimulatory effect of biocomposite scaffold containing phytomolecule diosmin by Integrin/FAK/ERK signaling pathway in mouse mesenchymal stem cells. S. Viji Chandran, et al. Sci Rep. 2019;9:11900. PMC6695412, Figure 8
Candidate Homo sapiens genes, from OCR of the figure and alias matching: RUNX2, PTK2, MSC, MAPK3, MAPK1, GPR162

Caption: A schematic diagram of the DM effect on cell adhesion-mediated activation of signaling and osteogenesis. DM increased the expression of Col-I, Integrin α2 and β1 expression, which led to activation of FAK, followed by ERK activation and Runx2 expression, resulting in mMSC differentiation towards osteoblast.
